Organism: Mus musculus
Assembly: Heterodimer

Components:
Hexb (Beta-hexosaminidase subunit beta, UniProt P20060), 1 copy
Hexa (Beta-hexosaminidase subunit alpha, UniProt P29416), 1 copy

EC: 3.2.1.52
Evidence: biological system reconstruction evidence based on orthology evidence used in manual assertion (ECO:0005544)
References: PMID 6458607

Complex: Beta-hexosaminidase A complex
Complex Portal accession: CPX-689
Also called: HEX A complex

Hydrolyses the terminal non-reducing N-acetyl-D-hexosamine residues, such as N-acetylglucosamine and N-acetylgalactosamine, which are beta-linked to oligosaccharides, glycolipids, glycoproteins, and glycosaminoglycans (GAGs). Facilitates the degradation of GAGs in lysosomes of the central and peripheral nervous system. Member of the Family 20 glycoside hydrolases (glycosidase). Active on water-soluble and amphiphilic glycoconjugates such as sulfated GAG fragments, and the sulfated glycosphingolipid SM2 (CHEBI:90163). Only the heterodimeric complex HEXA is able to remove N-acetylgalactosamine from the ganglioside GM2 (CHEBI:60327), a molecule composed of a glycosphingolipid with a single sialic acids linked on the sugar chain found in high concentrations in neuronal cell plasma membranes. Works in association with GM2A (Q60648) which extracts single GM2 molecules from membranes and presents them in soluble form to the enzyme.

Properties: Hex A forms alpha-beta heterodimer, with each subunit having a functional active site. Only the alpha-subunit active site can hydrolyze GM2 gangliosides due to a flexible loop structure that is removed post-translationally from beta, and to the presence of Asn422 and Arg423 residues. The loop structure is involved in binding the GM2 activator protein, while alpha-Arg423 is critical for binding the carboxylate group of the N-acetyl-neuraminic acid residue of GM2. The beta-subunit lacks these key residues and has Asp431 and Leu432 in their place. The beta-subunit therefore cleaves only neutral substrates efficiently.

Gene Ontology: beta-N-acetylhexosaminidase complex (GO:1905379); lysosomal lumen (GO:0043202); glycosaminoglycan metabolic process (GO:0030203); beta-N-acetylhexosaminidase activity (GO:0004563)